Caption: EGF-induced migration signaling network in (a) A431 cells, (b) EC109 cells, and (c) TT cells. The threshold was set at ±50% from positive control. The edge color is decided based on the sign of edges; red indicates positive signaling, and blue indicates negative signaling. The size of the node indicates the number of connecting edges. The color of the node indicates the number of output pathways: a gradient color scale from green to red, interpolated over yellow.
Paper: Chemical Genomic-Based Pathway Analyses for Epidermal Growth Factor-Mediated Signaling in Migrating Cancer Cells. Shigeyuki Magi, et al. PLoS One. 2014;9(5):e96776. PMC4018296, F4
Pathway figure: Chemical Genomic-Based Pathway Analyses for Epidermal Growth Factor-Mediated Signaling in Migrating Cancer Cells
